Relations of Homo sapiens TRHDE in Comparative Toxicogenomics Database, through Pathway Commons
Gene-to-gene relations here were derived automatically, often by joining two papers through a shared chemical. They need not mean that one gene acts on the other.

TRHDE has its expression controlled by NOG [PMID 27188386].
TRHDE has its state changed by AQP7 [PMID 11972053, 32406909]; AQP9 [PMID 11972053, 19341753, 32406909]; AS3MT [PMID 28537708, 32406909]; CTSL [PMID 23968587, 32406909]; GSTO1 [PMID 16930657, 32406909]; PNP [PMID 12928150, 19248796, 32406909]; SLCO1B1 [PMID 16479312, 32406909].
TRHDE is affected by 17beta-estradiol [PMID 20106945]; 2,2',5,5'-tetrachlorobiphenyl [PMID 36804509]; 2,3,7,8-tetrachlorodibenzodioxine [PMID 20106945, 32109520]; 2-palmitoylglycerol [PMID 37199045]; 4,4'-sulfonyldiphenol [PMID 30616060]; Arsenic [PMID 25304211]; N-Nitrosopyrrolidine [PMID 32234424]; O-methyleugenol [PMID 32234424]; Zinc deficiency [PMID 16979875]; aflatoxin B1 [PMID 20106945, 27153756, 30157460]; aristolochic acid A [PMID 33212167]; arsenite(3-) [PMID 32406909]; benzo[a]pyrene [PMID 20106945, 30157460, 32234424]; benzo[e]pyrene [PMID 30157460]; carbamazepine [PMID 25979313]; cisplatin [PMID 21858171]; cyclosporin A [PMID 20106945, 27989131]; dorsomorphin [PMID 27188386]; fonofos [PMID 22847954]; methapyrilene [PMID 30157460]; parathion [PMID 22847954]; phenylmercury acetate [PMID 26272509, 27188386]; phorbol 13-acetate 12-myristate [PMID 16979875]; piroxicam [PMID 21858171]; terbufos [PMID 22847954].
TRHDE is affected by valproic acid [PMID 23179753, 24383497, 25979313, 26272509, 27188386, 28001369 and 1 more]; vorinostat [PMID 27188386].
TRHDE is in a complex with G3BP1.